transcriptional enhancer factor
KEGG ortholog K09448
Symbol: TEAD

[Pathways]
* MAPK signaling pathway - yeast (map04011)
* Hippo signaling pathway (map04390)
* Hippo signaling pathway - fly (map04391)
* Hippo signaling pathway - multiple species (map04392)
* Cadherin signaling (map04519)

[Diseases]
* Sveinsson chorioretinal atrophy (SCRA) (H01180)

[Functional classification]
* KEGG Orthology (KO) > Brite Hierarchies > Protein families: genetic information processing > Transcription factors
* Transcription factors > Eukaryotic type > Helix-turn-helix > TEA domain

[Genes in model organisms]
* Homo sapiens (human): TEAD1, TEAD4, TEAD3, TEAD2
* Mus musculus (house mouse): Tead1, Tead2, Tead3, Tead4
* Drosophila melanogaster (fruit fly): sd
* Caenorhabditis elegans (nematode): egl-44
* Saccharomyces cerevisiae (budding yeast): TEC1
* Rattus norvegicus (rat): Tead3, Tead2, Tead1, Tead4
* Danio rerio (zebrafish): tead1b, tead3a, tead1a, tead3b

[References]
* Jacquemin P et al. A novel family of developmentally regulated mammalian transcription factors containing the TEA/ATTS DNA binding domain. J Biol Chem 271:21775-85 (1996) PMID:8702974
* Xiao JH et al. Cloning, expression, and transcriptional properties of the human enhancer factor TEF-1. Cell 65:551-68 (1991) PMID:1851669
* Wang Y and Dohlman HG. Pheromone-regulated sumoylation of transcription factors that mediate the invasive to mating developmental switch in yeast. J Biol Chem 281:1964-9 (2006) doi:10.1074/jbc.M508985200
* Wang Y et al. Sumoylation of transcription factor Tec1 regulates signaling of mitogen-activated protein kinase pathways in yeast. PLoS One 4:e7456 (2009) doi:10.1371/journal.pone.0007456
